Reaction class: C1a-C1b:*-C6a:C6a-C6a
KEGG reaction class RC02550 (atom-type changes at the reaction centre, the different atoms and the matched atoms)

Substrate-product pairs:
Acetate / Malonate

Reactions:
Malonate <=> Acetate + CO2 (R09483)
